Type: protein
Organism: Homo sapiens

Curated causal relations that act on it:
FOXJ1 (Forkhead box protein J1) increases the expression of [this protein] by transcriptional regulation.
  Evidence (PMID 23822649; Homo sapiens, basal cell): FOXJ1 expression in basal cells induced the expression of a panel of cilia-associated genes, including centrin 2 (CETN2); dynein, axonemal, heavy chain 11 (DNAH11); dynein, axonemal, intermediate chain 1 (DNAI1); dynein, axonemal, light intermediate chain 1 (DNALI1); EF-hand domain, C-terminal, containing 1 (EFHC1); sperm associated antigen 6 (SPAG6); tektin 1 ([this protein]), TEKT2 and tubulin, alpha 1a (TUBA1A; Figure 3C and Additional file 2: Table S1).

Regulated entity: TEKT1
Identifier: Q969V4
Protein name: Tektin-1